Karyomegalic interstitial nephritis
KEGG disease H02577
Category: Urinary system disease

Karyomegalic interstitial nephritis (KMIN) is a rare hereditary cause of chronic kidney disease. It typically causes progressive renal impairment with haemoproteinuria. It has been identified that mutations in FAN1 cause KMIN. The FAN1 protein has nuclease activity and acts in DNA interstrand cross-link (ICL) repair within the Fanconi anemia pathway.

Genes:
- FAN1 (FANCD2 and FANCI associated nuclease 1)

Pathways:
- Fanconi anemia pathway (hsa03460)

Networks:
- Interstrand crosslink repair (nt06508)

Classification:
- Human diseases in ICD-11 classification > 16 Diseases of the genitourinary system > Diseases of the urinary system > Renal tubulo-interstitial diseases > GB55  Chronic tubulo-interstitial nephritis
- Pathway-based classification of diseases > Replication and repair > nt06508  Interstrand crosslink repair

Cross-references:
- ICD-11: GB55.Y
- MeSH: D009394
- OMIM: 614817

References:
- Zhou W et al. FAN1 mutations cause karyomegalic interstitial nephritis, linking chronic kidney failure to defective DNA damage repair. Nat Genet 44:910-5 (2012) doi:10.1038/ng.2347
- Law S et al. Karyomegalic interstitial nephritis with a novel FAN1 gene mutation and concurrent ALECT2 amyloidosis. BMC Nephrol 21:74 (2020) doi:10.1186/s12882-020-01733-9
